MNXR152213: murein L,D-endopeptidase (murein5px3p) (periplasm)

Reaction: Two disacharide linked murein units, pentapeptide corsslinked tripeptide (A2pm->A2pm) (middle of chain) (MNXM5970) + H2O (WATER) = peptidoglycan dimer with pentapeptide and tripeptide stems (meso-diaminopimelate containing) (MNXM738662)
Not balanced or not checked.

The same reaction in each source database:
- ModelSEED rxn08932 (murein L,D-endopeptidase (murein5px3p) (periplasm); MLDEP2pp; murein L,D-endopeptidase (murein5px3p)): H2O + two disacharide linked murein units, pentapeptide corsslinked tripeptide (A2pm->A2pm) (middle of chain) = two linked disacharide pentapeptide and tripeptide murein units (uncrosslinked, middle of chain)
